pyridoxal phosphatase
Rhea reaction RHEA:20533

Enzyme classification: EC 3.1.3.74, pyridoxal phosphatase
Equation: pyridoxal 5'-phosphate + H2O = pyridoxal + phosphate
Left side:
- pyridoxal 5'-phosphate [pyridoxal 5'-phosphate(2−)]: CHEBI:597326; formula C8H8NO6P, charge -2; SMILES Cc1ncc(COP(=O)([O-])[O-])c(C=O)c1O
- H2O [water]: CHEBI:15377; formula H2O, charge 0; SMILES O
Right side:
- pyridoxal: CHEBI:17310; formula C8H9NO3, charge 0; SMILES Cc1ncc(CO)c(C=O)c1O
- phosphate [hydrogenphosphate]: CHEBI:43474; formula HO4P, charge -2; SMILES O=P([O-])([O-])O
Reaction SMILES (left to right): [H]C(=O)C1=C(COP(=O)([O-])[O-])C=NC(C)=C1O.[H]O[H]>>[H]C(=O)C1=C(CO)C=NC(C)=C1O.O=P([O-])([O-])O
Status: approved, chemically balanced.
Gene Ontology function: GO:0033883 pyridoxal phosphatase activity
Cross-references: EcoCyc 3.1.3.74-RXN; MetaCyc 3.1.3.74-RXN; KEGG R00173

Enzymes curated in Swiss-Prot (17 proteins, 8 organisms):
- Escherichia coli (strain K12): ybhA, Pyridoxal phosphate phosphatase YbhA (P21829; physiological direction left-to-right; experimental; PMID:15808744, PMID:16990279, PMID:39133002); yigL, Phosphosugar phosphatase YigL (P27848; physiological direction left-to-right; experimental; PMID:16990279, PMID:39133002)
- Homo sapiens (Human): ALPL, Alkaline phosphatase, tissue-nonspecific isozyme (P05186; physiological direction left-to-right; experimental; PMID:12162492, PMID:2220817); PHOSPHO2, Pyridoxal phosphate phosphatase PHOSPHO2 (Q8TCD6; experimental; PMID:16054448); PDXP, Chronophin (Q96GD0; physiological direction left-to-right; experimental; PMID:14522954)
- Mus musculus (Mouse): Alpl, Alkaline phosphatase, tissue-nonspecific isozyme (P09242; physiological direction left-to-right; by similarity); Pdxp, Chronophin (P60487; physiological direction left-to-right; experimental; PMID:24338473, PMID:24338687, PMID:25783190); Phospho2, Pyridoxal phosphate phosphatase PHOSPHO2 (Q9D9M5; by similarity)
- Bos taurus (Bovine): ALPL, Alkaline phosphatase, tissue-nonspecific isozyme (P09487; physiological direction left-to-right; by similarity); PHOSPHO2, Pyridoxal phosphate phosphatase PHOSPHO2 (Q2KI06; by similarity); PDXP, Chronophin (Q3ZBF9; physiological direction left-to-right; by similarity)
- Escherichia coli O157:H7: yigL, Phosphosugar phosphatase YigL (Q8X8L6; physiological direction left-to-right; by similarity)
- Felis catus (Cat) (Felis silvestris catus): ALPL, Alkaline phosphatase, tissue-nonspecific isozyme (Q29486; physiological direction left-to-right; by similarity)
- Gallus gallus (Chicken): ALPL, Alkaline phosphatase, tissue-nonspecific isozyme (Q92058; physiological direction left-to-right; by similarity)
- Rattus norvegicus (Rat): Alpl, Alkaline phosphatase, tissue-nonspecific isozyme (P08289; physiological direction left-to-right; by similarity); Phospho2, Pyridoxal phosphate phosphatase PHOSPHO2 (Q66HC4; by similarity); Pdxp, Chronophin (Q8VD52; physiological direction left-to-right; by similarity)

Literature: PMID:14522954, PMID:7625842, PMID:1322411, PMID:39133002, PMID:4522954, PMID:16054448
